Organism: Listeria innocua Clip11262
Source: RegPrecise 3
Regulator type: Transcription factor
Regulation mode: repressor
Size: 1 genes in 1 operons
Method: comparative genomics reconstruction; positions are relative to the first gene's start codon

Regulated operons:
Operon bioY
  Site: ATGTTAAC-(15)-GTTTACAT at -48 (score 9.3)
  bioY (lin0607): Substrate-specific component BioY of biotin ECF transporter

Regulon: BirA regulon
Biological process: Biotin biosynthesis
Effector: Biotin
Regulator family: BirA
Regulator locus tag: lin2018
Regulog: BirA - Listeriaceae
